Organism: Homo sapiens

Regulation collected from pathway and interaction resources:
1. AR (Androgen receptor) regulates transcription of [this gene product] [HTRIdb; PMID 20610535]

Intercellular roles and location: intracellular, plasma membrane, plasma membrane transmembrane, transmembrane, transmembrane predicted

Target: CBARP
Identifier: Q8N350
Protein name: Voltage-dependent calcium channel beta subunit-associated regulatory protein